Organism: Streptococcus pneumoniae (strain CGSP14)

Member: Glycogen synthase, gene glgA (SPCG_1156), UniProt B2IPY4, EC 2.4.1.21
  [(1->4)-alpha-D-glucosyl](n) + ADP-alpha-D-glucose = [(1->4)-alpha-D-glucosyl](n+1) + ADP + H(+) [RHEA:18189]
  Function: Synthesizes alpha-1,4-glucan chains using ADP-glucose.
  Evidence for the pathway: by sequence model
Member: Glucose-1-phosphate adenylyltransferase, gene glgC (SPCG_1158), UniProt B2IPY6, EC 2.7.7.27
  alpha-D-glucose 1-phosphate + ATP + H(+) = ADP-alpha-D-glucose + diphosphate [RHEA:12120]
  Function: Involved in the biosynthesis of ADP-glucose, a building block required for the elongation reactions to produce glycogen. Catalyzes the reaction between ATP and alpha-D-glucose 1-phosphate (G1P) to produce pyrophosphate and ADP-Glc.
  Evidence for the pathway: by sequence model

Pathway: glycogen biosynthesis (glycan biosynthesis) in Streptococcus pneumoniae (strain CGSP14).
